2,2',4,4',5,5'-hexabrominated diphenyl ether
Homo sapiens, Comparative Toxicogenomics Database, MeSH C478854

Effects on cell and tissue processes:
- [Halogenated Diphenyl Ethers results in increased abundance of 2,2',4,4',5,5'-hexabrominated diphenyl ether] which results in increased positive regulation of telomere maintenance via telomere lengthening, in Fetal Blood, Telomere (PMID 34193151)
